Possible Homo sapiens genes, matched automatically to the figure's text: CCL2, SIRT1, NLRP3, STAT3, FGF23, CYP27B1, CYP24A1, PTH, EPO, SPDL1

Caption: Possible proximal tubule epithelial cell signals in glomerulonephritis and renal cell carcinoma. (1) Low levels of calcium induce the release of parathyroid hormone (PTH) from parathyroid glands and this stimulates renal CYP27B1 expression. (2) 25(OH)D3, formed in the liver, is hydroxylated by CYP27B1 to form the active metabolite, 1α-25(OH)2D3. (3) CYP24A1 catalyzes the conversion of 25(OH)D3 and 1α-25(OH)2D3 into 24-hydroxylated products targeted for excretion. (4) Elevated levels of 1α-25(OH)2D3 induce the production of fibroblast growth factor-23 (FGF-23), which suppresses CYP27B1 transcription. (5) 1α-25(OH)2D3 may antagonize PAMP/DAMP-induced inflammasome activation. (6) Vitamin D response elements (VDRE) in the PD-L1 gene may be functionally active in the renal epithelium. (7) PAMPs/DAMPs, ROS, and IL-1β activate PD-L1 transcription factors, HIF-1α and NF-kB. PD-L1 expression can be blocked with monoclonal antibodies. (8) 1α-25(OH)2D3 antagonizes Akt and the transcription factor STAT3 that may be induced by IL-6 and mTORC2. IL-6 receptor monoclonal antibodies block IL-6 signals. (9) Hypoxia promotes the stability and activation of HIF-1α and HIF-2α. Both mTORC1 and mTORC2 are involved in HIF-1α regulation. mTORC2 regulates the expression of HIF-2α and is activated by VEGF cell signals. Tyrosine kinase inhibitors block VEGF receptor signals. (10) HIF-1α and HIF-2α induce the production of SDF-1 and VEGF. Antibodies that bind circulating VEGF block VEGF binding to its receptor. (11) Metformin-induced AMPK promotes PD-L1 phosphorylation and degradation. AMPK is also involved the phosphorylation of PGC-1α, which is additionally de-acetylated by sirtuins (SIRT1) during mitochondrial biogenesis and under conditions of normoxia. (12) Uric acid is a DAMP involved in the activation of the inflammasome and proximal tubule epithelial cell production of adiponectin. (13) Metformin and AICAR activate AMPK. Metformin therapy may induce the production of adiponectin. (14) γ-glutamyltransferase activity degrades glutathione (GSH) into its individual amino acids. (15) Reduced GSH scavenges free radicals and generates an oxidized form of GSH (GSSG). (16) GSH metabolism is associated with the activation of the pentose phosphate pathway. (17) NF-kB is antagonized by glucocorticoids and promotes the production of chemokines and ROS. (18) The cell signals that occur in response to PD-L1 ligation or blockade are not well characterized
Paper: PD-1 immunobiology in glomerulonephritis and renal cell carcinoma. Colleen S. Curran, et al. BMC Nephrol. 2021;22:80. PMC7936245, F4
Pathway figure: Possible proximal tubule epithelial cell signals in glomerulonephritis and renal cell carcinoma
